# Doxorubicin (USAN/INN)
KEGG drug D03899
Also called: ADR; Adriblastina (TN)

[Properties]
- Formula: C27H29NO11
- Exact mass: 543.1741
- Mol weight: 543.52
- Source: Streptomyces peucetius

[Efficacy]
- Antineoplastic, Topoisomerase II inhibitor

[Targets]
- TOP2

[Interactions]
- Biosynthesis
- map01057  Biosynthesis of type II polyketide products

[Class]
- Antineoplastic
- DG01682  Anthracycline antineoplastic
- DG01529  Topoisomerase inhibitor
- DG01527  Topoisomerase II inhibitor

[Classification]
- Anatomical Therapeutic Chemical (ATC) classification > L ANTINEOPLASTIC AND IMMUNOMODULATING AGENTS > L01 ANTINEOPLASTIC AGENTS > L01D CYTOTOXIC ANTIBIOTICS AND RELATED SUBSTANCES > L01DB Anthracyclines and related substances > L01DB01 Doxorubicin
- Drug groups > Antineoplastic > DG01682  Anthracycline antineoplastic > DG00696  Doxorubicin
- Drug groups > Antineoplastic > DG01529  Topoisomerase inhibitor > DG01527  Topoisomerase II inhibitor > DG00696  Doxorubicin
- Target-based classification of drugs > Enzymes > Isomerases (EC5) > DNA topoisomerase > TOP2

[Comment]
- Same as: C01661
- ATC code: L01DB01
- Chemical structure group: DG00696
- Product (DG00696): D01275<JP/US>

[Cross-references]
- CAS: 23214-92-8
- PubChem: 17397983
- ChEBI: 28748
- PDB-CCD: DM2[PDBj]
- LigandBox: D03899
- J-GLOBAL: J3.792C
